Text mining of the figure suggests these Homo sapiens genes: EBI3, JAK1, JAK2, TYK2, GATA3, STAT1, STAT3, AHR, CXCR3

Caption: Impact of IL-27 on lymphocyte signaling pathways. Dimerization of gp130 and IL-27Ra engages JAK1, 2 and Tyk2 that engage the MAPK pathway and activation of multiple STATs, most notably STAT1 and STAT3. The activation of STAT1 is linked to inhibition of GATA-3 and RoRγt but upregulation of PD-L1, T-bet and IL-10. The ability to engage STAT3 is linked to increased proliferation as well as IL-10 while the MAPK pathway intersects with AHR to promote IL-10 and IL-21.
Paper: Fifteen years of interleukin-27- discovery, advances and translation. C.A. Hunter, et al. Immunity. ;37(6):960-969. PMC3531794, F1
Pathway figure: Impact of IL-27 on lymphocyte signaling pathways
